Pathway: L-tryptophan biosynthesis
Organism: Mannheimia succiniciproducens (strain KCTC 0769BP / MBEL55E)

Class: Amino-acid biosynthesis

Sub-pathway: L-tryptophan from chorismate
Step 2 of 5: Anthranilate phosphoribosyltransferase, gene trpD (MS1151), UniProt Q65TF2, EC 2.4.2.18
  N-(5-phospho-beta-D-ribosyl)anthranilate + diphosphate = 5-phospho-alpha-D-ribose 1-diphosphate + anthranilate [RHEA:11768]
  Cofactors: Mg(2+)
  Function: Catalyzes the transfer of the phosphoribosyl group of 5-phosphorylribose-1-pyrophosphate (PRPP) to anthranilate to yield N-(5'-phosphoribosyl)-anthranilate (PRA).
  Evidence for the pathway: by sequence model
Step 5 of 5: Tryptophan synthase alpha chain, gene trpA (MS1154), UniProt Q65TE9, EC 4.2.1.20
  (1S,2R)-1-C-(indol-3-yl)glycerol 3-phosphate + L-serine = D-glyceraldehyde 3-phosphate + L-tryptophan + H2O [RHEA:10532]
  Evidence for the pathway: by sequence model
Step 5 of 5: Tryptophan synthase beta chain, gene trpB (MS1153), UniProt Q65TF0, EC 4.2.1.20
  (1S,2R)-1-C-(indol-3-yl)glycerol 3-phosphate + L-serine = D-glyceraldehyde 3-phosphate + L-tryptophan + H2O [RHEA:10532]
  Cofactors: pyridoxal 5'-phosphate
  Function: The beta subunit is responsible for the synthesis of L-tryptophan from indole and L-serine.
  Evidence for the pathway: by sequence model
